MNXR175492: alpha-glucan-branching glycosyltransferase

Reaction: 1-4-alpha-D-Glucan (MNXM733516) = a glycogen (MNXM738128)
Not balanced or not checked.
Compounds:
- 1-4-alpha-D-Glucan (MNXM733516; seedM:cpd21754), C24H40O21*2, charge 0, SMILES [*]O[C@H]1O[C@H](CO)[C@@H](O[C@H]2O[C@H](CO)[C@@H](O[C@H]3O[C@H](CO)[C@@H](O[C@H]4O[C@H](CO)[C@@H](O[*])[C@H](O)[C@H]4O)[C@H](O)[C@H]3O)[C@H](O)[C@H]2O)[C@H](O)[C@H]1O
- a glycogen (MNXM738128; metacycM:Glycogens), C204H340O171*2, charge 0, SMILES [*]O[C@H]1O[C@H](CO)[C@@H](O[C@H]2O[C@H](CO[C@H]3O[C@H](CO)[C@@H](O[C@H]4O[C@H](CO)[C@@H](O[C@H]5O[C@H](CO)[C@@H](O[C@H]6O[C@H](CO)[C@@H](O[C@H]7O[C@H](CO)[C@@H](O[C@H]8O[C@H](CO)[C@@H](O[C@H]9O[C@H](CO)[C@@H](O[C@H]%10O[C@H](CO)[C@@H](O)[C@H](O)[C@H]%10O)[C@H](O)[C@H]9O)[C@H](O)[C@H]8O)[C@H](O)[C@H]7O)[C@H](O)[C@H]6O)[C@H](O)[C@H]5O)[C@H](O)[C@H]4O)[C@H](O)[C@H]3O)[C@@H](O[C@H]3O[C@H](CO)[C@@H](O[C@H]4O[C@H](CO)[C@@H](O[C@H]5O[C@H](CO)[C@@H](O[C@H]6O[C@H](CO)[C@@H](O[C@H]7O[C@H](CO)[C@@H](O[C@H]8O[C@H](CO)[C@@H](O[C@H]9O[C@H](CO[C@H]%10O[C@H](CO)[C@@H](O[C@H]%11O[C@H](CO)[C@@H](O[C@H]%12O[C@H](CO)[C@@H](O[C@H]%13O[C@H](CO[C@H]%14O[C@H](CO)[C@@H](O[C@H]%15O[C@H](CO)[C@@H](O[C@H]%16O[C@H](CO)[C@@H](O[C@H]%17O[C@H](CO)[C@@H](O[C@H]%18O[C@H](CO)[C@@H](O[C@H]%19O[C@H](CO)[C@@H](O[C@H]%20O[C@H](CO)[C@@H](O[C@H]%21O[C@H](CO)[C@@H](O)[C@H](O)[C@H]%21O)[C@H](O)[C@H]%20O)[C@H](O)[C@H]%19O)[C@H](O)[C@H]%18O)[C@H](O)[C@H]%17O)[C@H](O)[C@H]%16O)[C@H](O)[C@H]%15O)[C@H](O)[C@H]%14O)[C@@H](O[C@H]%14O[C@H](CO)[C@@H](O[C@H]%15O[C@H](CO)[C@@H](O[C@H]%16O[C@H](CO)[C@@H](O[C@H]%17O[C@H](CO)[C@@H](O)[C@H](O)[C@H]%17O)[C@H](O)[C@H]%16O)[C@H](O)[C@H]%15O)[C@H](O)[C@H]%14O)[C@H](O)[C@H]%13O)[C@H](O)[C@H]%12O)[C@H](O)[C@H]%11O)[C@H](O)[C@H]%10O)[C@@H](O[C@H]%10O[C@H](CO)[C@@H](O[*])[C@H](O)[C@H]%10O)[C@H](O)[C@H]9O)[C@H](O)[C@H]8O)[C@H](O)[C@H]7O)[C@H](O)[C@H]6O)[C@H](O)[C@H]5O)[C@H](O)[C@H]4O)[C@H](O)[C@H]3O)[C@H](O)[C@H]2O)[C@H](O)[C@H]1O
EC numbers: 2.4.1.18 (1,4-alpha-glucan branching enzyme)

The same reaction in each source database:
- ModelSEED rxn19859 (alpha-glucan-branching glycosyltransferase; (1->4)-alpha-D-glucan:(1->4)-alpha-D-glucan 6-alpha-D-[(1->4)-alpha-D-glucano]-transferase; 1,4-alpha-D-glucan:1,4-alpha-D-glucan 6-alpha-D-(1,4-alpha-D-glucano)-transferase; 1,4-alpha-glucan branching enzyme; GLYCOGEN-BRANCH-RXN.c; Q-enzyme; alpha-1,4-glucan:alpha-1,4-glucan-6-glycosyltransferase; amylo-(1,4->1,6)-transglycosylase; amylose isomerase; branching enzyme; branching glycosyltransferase; enzymatic branching factor; enzyme Q; glucosan transglycosylase; glycogen branching enzyme; plant branching enzyme; starch branching enzyme): 1-4-alpha-D-Glucan = Glycogens
